Pathway figure: ARHGAP1 in Rho GTPase Inactivation during Metastasizing of Breast Cancer Cell Line MCF-7 after Treatment with Doxorubicin
Paper: The Role of ARHGAP1 in Rho GTPase Inactivation during Metastasizing of Breast Cancer Cell Line MCF-7 after Treatment with Doxorubicin. Imrich Géci, et al. Int J Mol Sci. 2023 Jul;24(14):11352. PMC10379778, F2
Automatic matches of the figure's words to Homo sapiens gene names (unchecked): CDH3, CDH2, CDH1, SRC, DLL1, CTNNB1, JUP, MAGI1, MAGI2, VCL, EPB41, FER, APC, CDC42, PTEN, IQGAP1, RAC1, LEF1, CLIP1, RHOA

Caption: Adherens junction assembly (cadherins) pathway using gene set enrichment analysis algorithm (MWW test, p ≤ 0.05). Proteins marked with a blue color rim were determined in this study. Colored symbols are explained in the legend.
